(2R,4R,5R,6S)-2,4,5-trihydroxy-6-[(1S)-1-hydroxy-2-oxoethyl]oxane-2-carboxylate (cpd32584) in ModelSEED biochemistry

formula C8H11O8, charge -1, mass 235.17; SMILES O=C[C@@H](O)[C@H]1O[C@@](O)(C(=O)[O-])C[C@@H](O)[C@H]1O; InChIKey RSSDMTJWCNYGHQ-HXUQBWEZSA-M

Synonyms: (7R)-6-deoxy-D-manno-oct-7-ulopyranosuronate; 3,8-dideoxy-8-oxo-alpha-D-manno-octulosonate; 3-deoxy-alpha-D-oct-2,8-diulopyranosonate

MetaCyc CPD-18064; ChEBI 87090

Formed in:
- O2 + KDO => H2O2 + (2R,4R,5R,6S)-2,4,5-trihydroxy-6-[(1S)-1-hydroxy-2-oxoethyl]oxane-2-carboxylate (rxn42042, EC 1.1.3.48)
Consumed in:
- L-Glutamate + (2R,4R,5R,6S)-2,4,5-trihydroxy-6-[(1S)-1-hydroxy-2-oxoethyl]oxane-2-carboxylate <=> 2-Oxoglutarate + 8-amino-3,8-dideoxy-D-manno-2-octulosonate (rxn47366, EC 2.6.1.109)